cadherin EGF LAG seven-pass G-type receptor 1
KEGG ortholog K04600
Symbol: CELSR1

[Pathways]
- Wnt signaling pathway (map04310)
- Cadherin signaling (map04519)

[Diseases]
- Lymphatic malformation (H00535)
- Yellow nail syndrome (H03009)

[Functional classification]
- KEGG Orthology (KO) > Brite Hierarchies > Protein families: metabolism > Peptidases and inhibitors
- KEGG Orthology (KO) > Brite Hierarchies > Protein families: signaling and cellular processes > G protein-coupled receptors
- KEGG Orthology (KO) > Brite Hierarchies > Protein families: signaling and cellular processes > Cell adhesion molecules
- Peptidases and inhibitors > Mixed peptidases > Family P2
- G protein-coupled receptors > Adhesion receptor family > Cadherin EGF LAG (CELSR)
- Cell adhesion molecules > Cadherins > Major cadherins

[Genes in model organisms]
- Homo sapiens (human): CELSR1
- Mus musculus (house mouse): Celsr1
- Drosophila melanogaster (fruit fly): stan
- Caenorhabditis elegans (nematode): fmi-1
- Rattus norvegicus (rat): Celsr1
- Danio rerio (zebrafish): celsr1a, celsr1b

[Cross-references]
- TC: 9.A.14.6.4

[References]
- Tatin F et al. Planar cell polarity protein Celsr1 regulates endothelial adherens junctions and directed cell rearrangements during valve morphogenesis. Dev Cell 26:31-44 (2013) doi:10.1016/j.devcel.2013.05.015
- Hadjantonakis AK et al. mCelsr1 is an evolutionarily conserved seven-pass transmembrane receptor and is expressed during mouse embryonic development. Mech Dev 78:91-5 (1998) PMID:9858697
